# AJAP1
Organism: Homo sapiens
Identifier: Q9UKB5
Protein name: Adherens junction-associated protein 1

Regulation collected from pathway and interaction resources:
1. Signalling regulators without a cited paper, each activates AJAP1: CDH1 [Wang]
2. SMARCA4 (SWI/SNF-related matrix-associated actin-dependent regulator of chromatin subfamily A member 4) regulates transcription of AJAP1 [PAZAR; PMID 19505939]
3. hsa-miR-196a-5p targets the mRNA of AJAP1 [miRTarBase; PMID 33469841]
4. Binding partners, no direction known: CTNNB1 [HPRD, InnateDB; PMID 14595118]

Intercellular roles and location: adherens junction, cell surface, plasma membrane, plasma membrane transmembrane, tight junction, transmembrane, transmembrane predicted